Reaction: beta-tocopherol (MNXM4488) [side 1] = beta-tocopherol (MNXM4488) [side 2]
Mass and charge balanced. Transport between compartments.

The same reaction in each source database:
- BiGG: Beta-Tocopherol [cytosol] = Beta-Tocopherol [extracellular]
- BiGG: Beta-Tocopherol [model boundary] = Beta-Tocopherol [cytosol]
- BiGG: Beta-Tocopherol [model boundary] = Beta-Tocopherol [extracellular]
- ModelSEED: beta-Tocopherol [inside] = beta-Tocopherol [outside]
- VMH: beta-tocopherol [extracellular] => beta-tocopherol [cytosol]

Names: Beta-Tocopherol (Vit. E) transport; Beta-tocopherol demand; Beta-tocopherol exchange; TR_met145_c_p

Source identifiers: BiGG BVITEt, BiGG DM_bvite_c, BiGG EX_bvite_e, ModelSEED rxn32366, VMH BVITEt
MetaNetX MNXR96355
